MNXR202352: reaction in the MetaNetX namespace

Reaction: reduced [NADPH--hemoprotein reductase] + all-trans-4-hydroxy-13,14-dihydroretinoate + O2 = oxidized [NADPH--hemoprotein reductase] + all-trans-4-oxo-13,14-dihydroretinoate + 2 H2O
Not balanced or not checked.

The same reaction in each source database:
- Rhea 75859: all-trans-4-hydroxy-13,14-dihydroretinoate + reduced [NADPH--hemoprotein reductase] + O2 = all-trans-4-oxo-13,14-dihydroretinoate + oxidized [NADPH--hemoprotein reductase] + 2 H2O + H(+)
